Pathway figure: Pathway of corticosteroid synthesis in the adrenal cortex
Paper: Regulation of Corticosteroidogenic Genes by MicroRNAs. Stacy Robertson, et al. Int J Endocrinol. 2017;2017:2021903. PMC5568613, F1
Automatic matches of the figure's words to Homo sapiens gene names (unchecked): CYP11A1, CYP17A1, CYP11B1, CYP11B2

Caption: Pathway of corticosteroid synthesis in the adrenal cortex. Dashed lines represent the zone of the adrenal cortex in which each reaction occurs.
